# Acetylcholine (made or released through SLC10A4+CHAT)
Organism: Homo sapiens

Receptors in cell-cell communication lists:
1. CHRM1 (Muscarinic acetylcholine receptor M1): listed by CellPhoneDB v5; Signaling by Choline acetyltransferase; ligand-receptor
2. CHRM2 (Muscarinic acetylcholine receptor M2): listed by CellPhoneDB v5; Signaling by Choline acetyltransferase; ligand-receptor
3. CHRM3 (Muscarinic acetylcholine receptor M3): listed by CellPhoneDB v5; Signaling by Choline acetyltransferase; ligand-receptor
4. CHRM4 (Muscarinic acetylcholine receptor M4): listed by CellPhoneDB v5; Signaling by Choline acetyltransferase; ligand-receptor
5. CHRM5 (Muscarinic acetylcholine receptor M5): listed by CellPhoneDB v5; Signaling by Choline acetyltransferase; ligand-receptor
6. CHRNA1+CHRNB1+CHRND+CHRNE: listed by CellPhoneDB v5; Signaling by Choline acetyltransferase; ligand-receptor
7. CHRNA1+CHRNB1+CHRND+CHRNG: listed by CellPhoneDB v5; Signaling by Choline acetyltransferase; ligand-receptor
8. CHRNA3+CHRNB4: listed by CellPhoneDB v5; Signaling by Choline acetyltransferase; ligand-receptor
9. CHRNA4+CHRNB2: listed by CellPhoneDB v5; Signaling by Choline acetyltransferase; ligand-receptor
10. CHRNA7 (Neuronal acetylcholine receptor subunit alpha-7): listed by CellPhoneDB v5; Signaling by Choline acetyltransferase; ligand-receptor